Relations of Homo sapiens COMT in Recon X, through Pathway Commons
These relations were computed from reaction records, so a cited paper may support only one of the underlying steps.

COMT catalyses a step that follows the step catalysed by ALDH1A3 [PMID 1847521, 2071588, 11306106]; ALDH3A1 [PMID 1847521, 2071588, 11306106]; ALDH3B1 [PMID 1847521, 2071588, 11306106]; ALDH3B2 [PMID 1847521, 2071588, 11306106]; CYP27A1 [PMID 1847521, 2403362]; DBH [PMID 567644, 14416204, 17880176]; GAMT [PMID 1847521, 2001229]; MAT1A [PMID 1847521, 6693904, 7057187, 7082642, 7703232, 8968737 and 10 more]; MAT2A [PMID 1847521, 6693904, 7057187, 7082642, 7703232, 8968737 and 10 more]; MAT2B [PMID 1847521, 6693904, 7057187, 7082642, 7703232, 8968737 and 10 more]; MOXD1; PRDX6 [PMID 1847521, 9164836]; SLC22A2 [PMID 1847521, 12883891]; SLC22A3 [PMID 1847521, 9830022, 10064789, 11160877, 12883891, 20858707]; SLC6A2 [PMID 1847521, 12719981, 17880176]; SLC6A3 [PMID 1847521, 6693904, 7057187, 7082642, 7703232, 10581325 and 17 more].
COMT catalyses a step that precedes the step catalysed by AHCY [PMID 1847521, 2596825, 6693904, 7057187, 7082642, 7703232 and 10 more]; ALDH1A3 [PMID 1847521, 6422947, 9732974]; ALDH3A1 [PMID 1847521, 6422947, 9732974]; ALDH3B1 [PMID 1847521, 6422947, 9732974]; ALDH3B2 [PMID 1847521, 6422947, 9732974]; AOC2 [PMID 1847521, 8920635, 9653080, 10867119, 15035803]; AOC3 [PMID 1847521, 8920635, 9653080, 10867119, 15035803]; CYP27A1 [PMID 1847521, 2403362]; GAMT [PMID 1847521, 2001229]; MAOA [PMID 1847521, 3996536, 4398930, 7057187, 8515683, 8920635 and 8 more]; MAOB [PMID 1847521, 3996536, 8920635, 9653080, 10867119, 15035803 and 1 more].
COMT controls consumption of (3,4-dihydroxyphenyl)acetate [PMID 1847521, 13416264]; S-adenosyl-L-methionine [PMID 1847521]; dopaminium(1+) [PMID 1847521, 6693904, 7057187, 7082642, 7703232, 10581325 and 3 more]; noradrenaline.
COMT controls production of 3-methoxytyramine [PMID 1847521, 7057187, 10581325, 18794526, 18953341, 20976142]; L-Normetanephrine; S-adenosyl-L-homocysteine [PMID 1847521]; homovanillic acid [PMID 1847521, 13416264].